MNXR196339: UDP-alpha-D-xylose:delphinidin-3-O-beta-D-glucoside 2'''-O-xylosyltransferase

Reaction: UDP (MNXM1102128) + delphinidin 3-O-beta-D-sambubioside (MNXM1368874) + 2 H(+) (MNXM1) = UDP-alpha-D-xylose (MNXM1363954) + Mirtillin (MNXM1368205)
Mass and charge balanced.

The same reaction in each source database:
- ModelSEED rxn40132 (UDP-alpha-D-xylose:delphinidin-3-O-beta-D-glucoside 2'''-O-xylosyltransferase): UDP-xylose + Mirtillin = UDP + Delphinidin 3-O-beta-D-sambubioside
- ModelSEED rxn43832: UDP-xylose + Mirtillin = UDP + cpd33327
